GPR55-LPAR2 complex
Homo sapiens, CORUM

In the presence of both receptors, LPA2 and/or GPR55 activation facilitated co-internalization, and activation of GPR55, uncoupled with G(alpha)i , induced reduction of intracellular cAMP. Co-activation of receptors synergistically triggered further decline in the cAMP level, promoted cell proliferation, and increased the expression of cancer progression-related genes, suggesting that physical and functional crosstalk between LPA2 and GRR55 is involved in cancer progression (PMID: 33959968).

Functions: G protein-coupled receptor signaling pathway; cell population proliferation; regulation of cAMP-mediated signaling
Disease: Lysophosphatidic acid (LPA) and lysophosphatidylinositol bind to the G protein-coupled receptors (GPCRs) LPA and GPR55, respectively. LPA2 , a type 2 LPA receptor, and GPR55 are highly expressed in colon cancer and involved in cancer progression (PMID: 33959968).
Cell line: 293T cells
Purification: bioluminescence resonance energy transfer
Reference: PMID 33959968

Subunits (2):
- GPR55 (G protein-coupled receptor 55): G-protein coupled receptor 55
- LPAR2 (lysophosphatidic acid receptor 2): Lysophosphatidic acid receptor 2
